Glycine biosynthetic process via L-serine (Dmel)
GO-CAM causal activity model. Organism: Drosophila melanogaster.
Gene products: Shmt, aay

Activities:
1. L-phosphoserine phosphatase activity, enabled by aay [GO_REF:0000024]
   occurs in: cytosol [GO_REF:0000024]
   output: L-serine zwitterion
   part of: L-serine biosynthetic process [PMID 29915051]

2. glycine hydroxymethyltransferase activity, enabled by Shmt [PMID 28515048]
   L-serine zwitterion + (6S)-5,6,7,8-tetrahydrofolate(2-) => glycine zwitterion + (6R)-5,10-methylenetetrahydrofolate(2-) [PMID 28515048]
   occurs in: mitochondrial matrix [GO_REF:0000024]
   part of: glycine biosynthetic process [PMID 28515048]

3. L-serine transmembrane transporter activity, enabled by protein
   L-serine zwitterion => L-serine zwitterion
   occurs in: mitochondrial inner membrane
   part of: L-serine transport